branched-chain beta-ketoacyl-[acyl-carrier-protein] synthase
EC 2.3.1.300
Class: Transferases > Acyltransferases > Transferring groups other than aminoacyl groups
Systematic name: 3-methylbutanoyl-CoA:malonyl-[acyl-carrier protein] C-acyltransferase

Reaction:
  (1) 3-methylbutanoyl-CoA + a malonyl-[acyl-carrier protein] = a 5-methyl-3-oxohexanoyl-[acyl-carrier-protein] + CoA + CO2
  (2) 2-methylpropanoyl-CoA + a malonyl-[acyl-carrier protein] = a 4-methyl-3-oxopentanoyl-[acyl-carrier-protein] + CoA + CO2
  (3) (2S)-2-methylbutanoyl-CoA + a malonyl-[acyl-carrier protein] = a (4S)-4-methyl-3-oxohexanoyl-[acyl-carrier-protein] + CoA + CO2

Reactions in KEGG:
  3-Methylbutanoyl-CoA + Malonyl-[acyl-carrier protein] <=> 5-Methyl-3-oxohexanoyl-[acyl-carrier-protein] + CoA + CO2 (R12732)
  2-Methylpropanoyl-CoA + Malonyl-[acyl-carrier protein] <=> 4-Methyl-3-oxopentanoyl-[acyl-carrier-protein] + CoA + CO2 (R12733)
  (S)-2-Methylbutanoyl-CoA + Malonyl-[acyl-carrier protein] <=> (4S)-4-Methyl-3-oxohexanoyl-[acyl-carrier-protein] + CoA + CO2 (R12734)

Substrates:
  3-methylbutanoyl-CoA; malonyl-[acyl-carrier protein]; 2-methylpropanoyl-CoA; (2S)-2-methylbutanoyl-CoA

Products:
  5-methyl-3-oxohexanoyl-[acyl-carrier-protein]; CoA; CO2; 4-methyl-3-oxopentanoyl-[acyl-carrier-protein]; (4S)-4-methyl-3-oxohexanoyl-[acyl-carrier-protein]

Comment:
  The enzyme is responsible for initiating branched-chain fatty acid biosynthesis by the dissociated (or type II) fatty-acid biosynthesis system (FAS-II) in some bacteria, using molecules derived from degradation of the branched-chain amino acids L-leucine, L-valine, and L-isoleucine to form the starting molecules for elongation by the FAS-II system. In some organisms the enzyme is also able to use acetyl-CoA, leading to production of a mix of branched-chain and straight-chain fatty acids [3] (cf. EC 2.3.1.180, beta-ketoacyl-[acyl-carrier-protein] synthase III).

History:
  EC 2.3.1.300 created 2021

References:
  Han L et al. Characterization of beta-ketoacyl-acyl carrier protein synthase III from Streptomyces glaucescens and its role in initiation of fatty acid biosynthesis. J Bacteriol 180:4481-6 (1998) PMID:9721286
  Choi KH et al. beta-ketoacyl-acyl carrier protein synthase III (FabH) is a determining factor in branched-chain fatty acid biosynthesis. J Bacteriol 182:365-70 (2000) PMID:10629181
  Khandekar SS et al. Identification, substrate specificity, and inhibition of the Streptococcus pneumoniae beta-ketoacyl-acyl carrier protein synthase III (FabH). J Biol Chem 276:30024-30 (2001) PMID:11375394
  Singh AK et al. FabH selectivity for anteiso branched-chain fatty acid precursors in low-temperature adaptation in Listeria monocytogenes. FEMS Microbiol Lett 301:188-92 (2009) PMID:19863661
  Yu YH et al. Xanthomonas campestris FabH is required for branched-chain fatty acid and DSF-family quorum sensing signal biosynthesis. Sci Rep 6:32811 (2016) PMID:27595587
